UPLC-G2Si-HDMS Untargeted Metabolomics for Identification of Yunnan Baiyao’s Metabolic Target in Promoting Blood Circulation and Removing Blood Stasis
UPLC-G2Si-HDMS Untargeted Metabolomics for Identification of Yunnan Baiyao’s Metabolic Target in Promoting Blood Circulation and Removing Blood Stasis. Qingyu Zhang, et al. Molecules. 2022 May;27(10):3208. PMC9143197, F8

Urine metabolic pathways related to YNBY in treating blood stasis syndrome. Green text: the biomarkers influenced by YNBY; red text: the biomarkers that have not been called back by YNBY; black text: other components in the pathway; red star: key metabolite.
